Relations of Homo sapiens S100A11 in Comparative Toxicogenomics Database, through Pathway Commons
Pathway Commons computed the links between genes from records about chemicals. Many just mean that two genes share a chemical or a treatment in the cited papers.

S100A11 changes the state of CASP3 [PMID 25940438]; CASP9 [PMID 25940438]; PARP1 [PMID 25940438]; PTK2 [PMID 25940438].
S100A11 controls expression of H2AX [PMID 25940438].
S100A11 has its expression controlled by FGF2 [PMID 37664457]; NOG [PMID 27188386]; TGFB1 [PMID 30165855].
S100A11 has its state changed by AQP7 [PMID 11972053, 32406909]; AQP9 [PMID 11972053, 19341753, 32406909]; AS3MT [PMID 28537708, 32406909]; CTSL [PMID 23968587, 32406909]; GSTO1 [PMID 16930657, 32406909]; OGA; PNP [PMID 12928150, 19248796, 32406909]; SLCO1B1 [PMID 16479312, 32406909].
S100A11 is affected by (+)-catechin [PMID 24763279]; 17beta-estradiol [PMID 20106945, 30165855]; 2,2',4,4'-Tetrabromodiphenyl ether [PMID 31675489]; 2,3,7,8-tetrachlorodibenzodioxine [PMID 20106945, 21632981, 29673856, 32109520, 34747641, 37788135]; 2,3-dimethoxynaphthalene-1,4-dione [PMID 37788135]; 2,4,6-tribromophenol [PMID 31675489]; 2,4-dibromophenyl 2,4,6-tribromophenyl ether [PMID 31675489]; 3,3',5,5'-tetrabromobisphenol A [PMID 31675489]; 4,4'-sulfonyldiphenol [PMID 34186270]; 5-aza-2'-deoxycytidine [PMID 17579622, 23300844]; AACOCF3 [PMID 25940438]; ATP [PMID 29733962]; Arsenic [PMID 25304211]; Arsenic Trioxide [PMID 20458559]; CGP 52608 [PMID 28238834]; Delta(9)-tetrahydrocannabinol [PMID 32103029]; FR900359 [PMID 37730182]; Miglitol [PMID 20667563]; N-acetyl-L-cysteine [PMID 25940438]; O-methyleugenol [PMID 32234424]; Selenium [PMID 19244175]; Vitamin E [PMID 19244175]; acetylsalicylic acid [PMID 15928584]; aflatoxin B1 [PMID 20106945, 27153756, 30157460, 33354967]; all-trans-retinoic acid [PMID 21934132, 33167477].
S100A11 is affected by arsenite(3-) [PMID 32406909]; azathioprine [PMID 22623647]; benzo[a]pyrene [PMID 20106945, 21632981, 21871943, 22316170, 27901495, 32234424]; bis(2-ethylhexyl) phthalate [PMID 31163220]; bisphenol A [PMID 25181051, 30903817, 31675489, 32145629, 37567409]; cadmium atom [PMID 33040242]; cadmium dichloride [PMID 24419708, 24527689]; carbamazepine [PMID 25979313]; chloropicrin [PMID 26352163]; cisplatin [PMID 23300844]; cobalt dichloride [PMID 19376846]; copper(II) sulfate [PMID 19549813]; crocidolite asbestos [PMID 29553831]; cyclosporin A [PMID 20106945, 21632981, 25562108]; decabromodiphenyl ether [PMID 31675489]; diallyl trisulfide [PMID 16344271]; dorsomorphin [PMID 27188386]; doxorubicin [PMID 29385562, 29803840]; enzyme inhibitor [PMID 23301498]; graphite [PMID 22157353]; ivermectin [PMID 32959892]; lasalocid [PMID 37788135]; lead(II) chloride [PMID 24419708]; mercury dibromide [PMID 26272509, 27188386]; methotrexate [PMID 17400583].
S100A11 is affected by methylmercury chloride [PMID 23103053, 23179753, 23458150, 28001369, 34089799]; nickel atom [PMID 23195993]; ozone [PMID 35430440]; panobinostat [PMID 26272509, 27188386]; paracetamol [PMID 24126418, 29067470, 29246445]; phenylmercury acetate [PMID 26272509, 27188386]; potassium chromate [PMID 22714537]; quercetin [PMID 21632981]; temozolomide [PMID 31758290]; trichostatin A [PMID 24935251, 26272509, 27188386]; tris(2-butoxyethyl) phosphate [PMID 29024780]; valproic acid [PMID 19101580, 23179753, 23527032, 24383497, 24896083, 24935251 and 4 more]; vorinostat [PMID 26272509, 27188386].
S100A11 is in a complex with G3BP1; RORA.